IMP biosynthesis via de novo pathway in Acinetobacter baumannii (strain AB307-0294)

Class: Purine metabolism

Sub-pathway: 5-amino-1-(5-phospho-D-ribosyl)imidazole from N(2)-formyl-N(1)-(5-phospho-D-ribosyl)glycinamide
Step 2 of 2: Phosphoribosylformylglycinamidine cyclo-ligase, gene purM (ABBFA_000875), UniProt B7GY98, EC 6.3.3.1
  2-formamido-N(1)-(5-O-phospho-beta-D-ribosyl)acetamidine + ATP = 5-amino-1-(5-phospho-beta-D-ribosyl)imidazole + ADP + phosphate + H(+) [RHEA:23032]
  Location: Cytoplasm
  Evidence for the pathway: by sequence model

Sub-pathway: 5-amino-1-(5-phospho-D-ribosyl)imidazole-4-carboxamide from 5-amino-1-(5-phospho-D-ribosyl)imidazole-4-carboxylate
Step 1 of 2: Phosphoribosylaminoimidazole-succinocarboxamide synthase, gene purC (ABBFA_000058), UniProt B7GV30, EC 6.3.2.6
  5-amino-1-(5-phospho-D-ribosyl)imidazole-4-carboxylate + L-aspartate + ATP = (2S)-2-[5-amino-1-(5-phospho-beta-D-ribosyl)imidazole-4-carboxamido]succinate + ADP + phosphate + 2 H(+) [RHEA:22628]
  Evidence for the pathway: by sequence model
